Reaction: ATP + Fructoseglycine <-> ADP + Fructoseglycine 6-phosphate (SABIO-RK)

Bacillus subtilis: Phosphotransferases with an alcohol group as acceptor (EC 2.7.1).
  - ATP + Fructoseglycine => ADP + Fructoseglycine 6-phosphate; recombinant; pH 7.1, 30 °C; concentration(ATP) 0.001 M, kcat/Km(Fructoseglycine) 8300 M^-1 s^-1, Vmax 0.0001667 mol s^-1 g^-1, concentration(Fructoseglycine) 0.001 M, concentration(unknown compound) 0.0008 mg/ml, Km(Fructoseglycine) 0.0006 M
  - ATP + Fructoseglycine => ADP + Fructoseglycine 6-phosphate; recombinant; pH 7.1, 30 °C; Km(Fructoseglycine) 0.0005 M, concentration(ATP) 0.001 M, Vmax 0.0002 katal g^-1, concentration(Fructoseglycine) 0.001 M, concentration(unknown compound) 0.0008 mg/ml
Escherichia coli: Phosphotransferases with an alcohol group as acceptor (EC 2.7.1).
  - Fructoseglycine + ATP => ADP + Fructoseglycine 6-phosphate; recombinant; pH 7.1, 30 °C; Km(Fructoseglycine) 0.08 M, Vmax 1.667e-05 mol s^-1 g^-1, concentration(Fructoseglycine) 0.001 M, concentration(ATP) 0.001 M, concentration(unknown compound) 0.0008 mg/ml, kcat/Km(Fructoseglycine) 6 M^-1 s^-1